Automatic matches of the figure's words to Homo sapiens gene names (unchecked): CTH, CBS, MTHFR, HLA-DRB1

Caption: The methionine and folate cycle pathways involving PLP-, FAD- and B12-dependent enzymes. The folate cycle begins with the conversion of dietary folate (B9) into dihydrofolate (DHF), which is then reduced to tetrahydrofolate (THF) by the enzyme dihydrofolate reductase (DHFR). THF is next converted to 5,10-methyleneTHF by serine hydroxymethyltransferase (SHMT), a reaction that is coupled with the hydroxylation of serine (Ser) to glycine (Gly) and requires PLP as a cofactor. Thymidylate synthase (TS) uses 5,10-methyleneTHF as a methyl donor to methylate deoxyuridine monophosphate (dUMP), creating deoxythymidine monophosphate (dTMP). This step regenerates DHF for continued cycling. Alternatively, 5,10-methyleneTHF can be reduced by methylenetetrahydrofolate reductase (MTHFR) to 5-methytetrahydrofolate (5-mTHF) using FAD as a cofactor. As part of the methionine cycle, 5-mTHF donates a methyl group to regenerate methionine from homocysteine (Hcy), which is catalyzed by methionine synthase (MS) that requires B12, in the form of methylcobalamin, as a cofactor. To generate the methyl donor S-adenosylmethionine (SAM) for use by multiple methyltransferases. SAM is demethylated during the methyltransferase reactions to form S-adenosylhomocysteine (SAH) which is then hydrolysed by S-adenosylhomocysteine hydrolase (AHCY) to form Hcy. Hcy can also enter the trans-sulfuration pathway catalyzed by cystathionine beta synthase (CBS) and cystathionine gamma lyase (CTH), both requiring PLP as a cofactor, to create cysteine.
Paper: B Vitamins and Their Role in Immune Regulation and Cancer. Christine Tara Peterson, et al. Nutrients. 2020 Nov;12(11):3380. PMC7693142, F3
Pathway figure: Methionine and folate cycle pathways involving PLP-, FAD- and B12-dependent enzymes
